Organism: Homo sapiens
Source: CORUM
Cell line: HEK-293T cells; SH-SY5Y neuroblastoma cells
Purification: bioluminescence resonance energy transfer
Reference: PMID 22532560

Subunits (2):
- CNR1 (cannabinoid receptor 1): Cannabinoid receptor 1
- CNR2 (cannabinoid receptor 2): Cannabinoid receptor 2

Complex: CNR1-CNR2 complex
Cannabinoid (CB) 2 receptors can form heteromers with CB1 receptors in transfected neuronal cells and in rat brain pineal gland, nucleus accumbens, and globus pallidus. Within CB1-CB2 receptor heteromers expressed in a neuronal cell model, agonist co-activation of CB1 and CB2 receptors resulted in a negative cross-talk in Akt phosphorylation and neurite outgrowth. Moreover, one specific characteristic of CB1-CB2 receptor heteromers consists of both the ability of CB1 receptor antagonists to block the effect of CB2 receptor agonists and, conversely, the ability of CB2 receptor antagonists to block the effect of CB1 receptor agonists, showing a bidirectional cross-antagonism phenomenon. Taken together, these data illuminate the mechanism by which CB(2) receptors can negatively modulate CB1 receptor function (PMID: 22532560).
Functions: G protein-coupled receptor signaling pathway; negative regulation of neuron projection development; cannabinoid signaling pathway
